MNXR168636: reaction in the MetaNetX namespace

Reaction: AH2 + 4'-hydroxyechinenone + O2 = A + 4',4'-dihydroxyechinenone + H2O
Not balanced or not checked.
Compounds:
- AH2 (MNXM1105763; chebi:17499), H4*, charge 0, SMILES [H][*]([H])([H])[H]
- 4'-hydroxyechinenone (MNXM1368195; chebi:140610), C40H54O2, charge 0, SMILES CC1=C(/C=C/C(C)=C/C=C/C(C)=C/C=C/C=C(C)/C=C/C=C(C)/C=C/C2=C(C)C(O)CCC2(C)C)C(C)(C)CCC1=O
- O2 (MNXM735438; chebi:15379), O2, charge 0, SMILES O=O
- A (MNXM35; chebi:13193), H4*, charge 0, SMILES [H][*]([H])([H])[H]
- 4',4'-dihydroxyechinenone (MNXM746259; chebi:140676), C40H54O3, charge 0, SMILES CC1=C(/C=C/C(C)=C/C=C/C(C)=C/C=C/C=C(C)/C=C/C=C(C)/C=C/C2=C(C)C(O)(O)CCC2(C)C)C(C)(C)CCC1=O
- H2O (WATER; mnx:WATER), H2O, charge 0, SMILES [H]O[H]

The same reaction in each source database:
- Rhea 45268: 4'-hydroxyechinenone + AH2 + O2 = 4',4'-dihydroxyechinenone + A + H2O
